# killer cell immunoglobulin-like receptor 2DL5
KEGG ortholog K24232
Symbol: KIR2DL5, CD158F

## Pathways
- Antigen processing and presentation (map04612)
- Graft-versus-host disease (map05332)

## Functional classification
- KEGG Orthology (KO) > Brite Hierarchies > Protein families: signaling and cellular processes > CD molecules
- CD molecules > Proteins

## Genes in model organisms
- Homo sapiens (human): KIR2DL5A

## References
- Vilches C et al. KIR2DL5, a novel killer-cell receptor with a D0-D2 configuration of Ig-like domains. J Immunol 164:5797-804 (2000) doi:10.4049/jimmunol.164.11.5797
